nimbolide
Mus musculus, Comparative Toxicogenomics Database, MeSH C042198

Nimbolide results in decreased expression of mRNA:
- Atp6v0d2, Ca9, Cat, Ldha, Slc16a1, Slc9a1, Sod2 (PMID 35199915)
- Bcl2, Hif1a, Hk2, Pdk1, Slc2a3 (PMID 33274819)

Nimbolide results in increased expression of protein:
- Bax, Cycs, Trp53 (PMID 33274819)

Nimbolide results in decreased expression of protein:
- Bcl2, Hif1a, Hk2 (PMID 33274819)

Nimbolide results in increased cleavage of protein:
- Casp3 (PMID 33274819)

Nimbolide results in increased expression of protein modified form:
- Casp3 (PMID 35199915)

Interactions in context:
- nimbolide inhibits the reaction [lipopolysaccharide, E coli O55-B5 results in increased expression of HDAC3 mRNA] (PMID 34780724)
- nimbolide inhibits the reaction [lipopolysaccharide, E coli O55-B5 results in increased expression of HDAC3 protein] (PMID 34780724)
- nimbolide inhibits the reaction [lipopolysaccharide, E coli O55-B5 results in increased expression of IL1B mRNA] (PMID 34780724)
- nimbolide inhibits the reaction [lipopolysaccharide, E coli O55-B5 results in increased expression of IL6 mRNA] (PMID 34780724)
- nimbolide inhibits the reaction [lipopolysaccharide, E coli O55-B5 results in decreased expression of NFKBIA protein] (PMID 34780724)
- nimbolide inhibits the reaction [lipopolysaccharide, E coli O55-B5 results in increased phosphorylation of STAT3 protein] (PMID 34780724)
- nimbolide inhibits the reaction [lipopolysaccharide, E coli O55-B5 results in increased expression of TNF mRNA] (PMID 34780724)

Effects on cell and tissue processes:
- nimbolide results in increased apoptotic process, in T-Lymphocytes, Cell Line, Tumor (PMID 33274819)
- nimbolide affects glucose metabolic process, in T-Lymphocytes, Cell Line, Tumor (PMID 33274819)
- [nimbolide affects glucose metabolic process] which results in decreased uptake of Glucose, in T-Lymphocytes, Cell Line, Tumor, Extracellular Fluid (PMID 33274819)
- nimbolide inhibits the reaction [[lipopolysaccharide, E coli O55-B5 results in increased inflammatory response] which results in increased expression of IL1B mRNA], in Hepatocytes, Cell Line (PMID 34780724)
- nimbolide inhibits the reaction [[lipopolysaccharide, E coli O55-B5 results in increased inflammatory response] which results in increased expression of IL6 mRNA], in Hepatocytes, Cell Line (PMID 34780724)
- nimbolide inhibits the reaction [[lipopolysaccharide, E coli O55-B5 results in increased inflammatory response] which results in increased expression of TNF mRNA], in Hepatocytes, Cell Line (PMID 34780724)
- nimbolide affects lactate metabolic process, in T-Lymphocytes, Cell Line, Tumor (PMID 33274819)
- [nimbolide affects lactate metabolic process] which results in decreased abundance of Lactic Acid, in T-Lymphocytes, Cell Line, Tumor, Extracellular Fluid (PMID 33274819)
- nimbolide results in increased negative regulation of glycolytic process, in Tumor Cells, Cultured (PMID 35199915)
- [nimbolide results in increased negative regulation of glycolytic process] which results in decreased abundance of Lactic Acid, in Tumor Cells, Cultured (PMID 35199915)
- [nimbolide results in increased negative regulation of glycolytic process] which results in increased abundance of Glucose, in Tumor Cells, Cultured (PMID 35199915)
- nimbolide results in increased pH elevation, in T-Lymphocytes, Cell Line, Tumor, Extracellular Fluid (PMID 33274819)
- nimbolide results in increased pH elevation, in Ascitic Fluid (PMID 35199915)
- nimbolide results in increased positive regulation of apoptotic process, in Tumor Cells, Cultured (PMID 35199915)
- nimbolide results in increased positive regulation of cytolysis, in Tumor Cells, Cultured (PMID 35199915)
- nimbolide results in increased positive regulation of reactive oxygen species biosynthetic process, in Tumor Cells, Cultured (PMID 35199915)
- nimbolide affects reactive oxygen species metabolic process, in T-Lymphocytes, Cell Line, Tumor (PMID 33274819)
- [nimbolide affects reactive oxygen species metabolic process] which results in increased abundance of Reactive Oxygen Species, in T-Lymphocytes, Cell Line, Tumor (PMID 33274819)
